Carbon fixation pathways in prokaryotes in Xylella fastidiosa
Subsystem of Oliveira2022 - GSM Model of the Xylella fastidiosa’s_iMS508 (BioModels MODEL2205020002), a genome-scale metabolic model of Xylella fastidiosa. It holds 16 reactions and 17 genes.

- ATP + H2O + Pyruvate → Phosphoenolpyruvate + AMP + Orthophosphate in the cytoplasmic. ATP+Pyruvate+H2O=>AMP+Phosphoenolpyruvate+Orthophosphate (EC 2.7.9.2), encoded by B9J09_RS08375. KEGG R00199.
- Acetate + CoA + ATP ⇌ Diphosphate + AMP + Acetyl-CoA in the cytoplasmic. ATP+Acetate+CoA<=>AMP+Diphosphate+Acetyl-CoA (EC 6.2.1.1), encoded by B9J09_RS03670. KEGG R00235.
- ATP + HCO3- + H+ + Acetyl-CoA → ADP + Orthophosphate + Malonyl-CoA in the cytoplasmic. ATP+Acetyl-CoA+HCO3-+H+=>ADP+Orthophosphate+Malonyl-CoA (EC 6.4.1.2), encoded by B9J09_RS00210. KEGG R00742.
- Citrate ⇌ cis-Aconitate + H2O in the cytoplasmic. Citrate<=>cis-Aconitate+H2O (EC 4.2.1.3), encoded by B9J09_RS01290 or B9J09_RS01305 or B9J09_RS08440. KEGG R01325.
- Isocitrate ⇌ cis-Aconitate + H2O in the cytoplasmic. Isocitrate<=>cis-Aconitate+H2O (EC 4.2.1.3), encoded by B9J09_RS01290 or B9J09_RS01305 or B9J09_RS08440. KEGG R01900.
- 3-Hydroxypropanoate + NADP+ ⇌ NADPH + 3-Oxopropanoate + H+ in the cytoplasmic. 3-Hydroxypropanoate+NADP+<=>3-Oxopropanoate+NADPH+H+ (EC 1.1.1.298), encoded by B9J09_RS00620. KEGG R09289.
- (S)-3-Hydroxybutanoyl-CoA ⇌ H2O + Crotonoyl-CoA in the cytoplasmic. (S)-3-Hydroxybutanoyl-CoA<=>Crotonoyl-CoA+H2O (EC 4.2.1.17), encoded by B9J09_RS09120. KEGG R03026.
- (S)-Malate ⇌ Fumarate + H2O in the cytoplasmic. (S)-Malate<=>Fumarate+H2O (EC 4.2.1.2), encoded by B9J09_RS07090 or B9J09_RS05675. KEGG R01082.
- 3-Hydroxypropionyl-CoA ⇌ Propenoyl-CoA + H2O in the cytoplasmic. 3-Hydroxypropionyl-CoA<=>Propenoyl-CoA+H2O (EC 4.2.1.116, 4.2.1.17), encoded by B9J09_RS09120. KEGG R03045.
- Propanoyl-CoA + NADP+ ⇌ NADPH + Propenoyl-CoA + H+ in the cytoplasmic. Propanoyl-CoA+NADP+<=>Propenoyl-CoA+NADPH+H+ (EC 1.3.1.84), encoded by B9J09_RS01965. KEGG R00919.
- 5-Methyltetrahydrofolate + NAD+ ⇌ 5,10-Methylenetetrahydrofolate + NADH + H+ in the cytoplasmic. 5-Methyltetrahydrofolate+NAD+<=>5,10-Methylenetetrahydrofolate+NADH+H+ (EC 1.5.1.20), encoded by B9J09_RS09090. KEGG R07168.
- 5,10-Methylenetetrahydrofolate + NADP+ ⇌ NADPH + 5,10-Methenyltetrahydrofolate in the cytoplasmic. 5,10-Methylenetetrahydrofolate+NADP+<=>5,10-Methenyltetrahydrofolate+NADPH (EC 1.5.1.5), encoded by folD. KEGG R01220.
- 5,10-Methenyltetrahydrofolate + H2O ⇌ 10-Formyltetrahydrofolate + H+ in the cytoplasmic. 5,10-Methenyltetrahydrofolate+H2O<=>10-Formyltetrahydrofolate+H+ (EC 3.5.4.9), encoded by folD. KEGG R01655.
- Succinate + CoA + ATP ⇌ Succinyl-CoA + ADP + Orthophosphate in the cytoplasmic. ATP+Succinate+CoA<=>ADP+Orthophosphate+Succinyl-CoA (EC 6.2.1.5), encoded by B9J09_RS10855 and sucD. KEGG R00405.
- NADP+ + Isocitrate ⇌ NADPH + CO2 + H+ + 2-Oxoglutarate in the cytoplasmic. Isocitrate+NADP+<=>2-Oxoglutarate+CO2+NADPH+H+ (EC 1.1.1.42), encoded by B9J09_RS11530. KEGG R00267.
- (S)-Malate + NAD+ ⇌ Oxaloacetate + NADH + H+ in the cytoplasmic. (S)-Malate+NAD+<=>Oxaloacetate+NADH+H+ (EC 1.1.1.299, 1.1.1.37), encoded by B9J09_RS08665. KEGG R00342.